CDP-diacylglycerol degradation in Salmonella typhi

Class: Phospholipid metabolism

Sub-pathway: phosphatidate from CDP-diacylglycerol
Step 1 of 1: CDP-diacylglycerol pyrophosphatase, gene cdh (STY3807), UniProt Q8Z2W6, EC 3.6.1.26
  a CDP-1,2-diacyl-sn-glycerol + H2O = a 1,2-diacyl-sn-glycero-3-phosphate + CMP + 2 H(+) [RHEA:15221]
  Location: Cell inner membrane; Single-pass membrane protein
  Evidence for the pathway: by sequence model
